Possible Caenorhabditis elegans genes, matched automatically to the figure's text: daf-2, age-1, daf-18, daf-16

Caption: Schematic of mortality deconvolution and insulin/IGF‐1 signaling (IIS) pathway in Caenorhabditis elegans. (a) Representative Nomarski images of P and p corpses of worms fed RFP‐expressing E. coli. P corpses are characterized by the widespread RFP signal in the pharyngeal tissue, while p corpses contain either limited RFP foci or only signal in the grinder lumen. Scale bar 40 μm. (b) Schematic of mortality deconvolution for a typical wild‐type C. elegans lifespan assay. The black survival curve represents survival of all animals in the population, red and blue curves represent that of the P and p death subpopulation, respectively. (c) Simplified schematic of the IIS pathway in C. elegans. Under optimal conditions, insulin‐like peptides activate the DAF‐2 insulin/IGF‐1 receptor and its downstream kinase AGE‐1/PI3 K, which converts PIP2 to PIP3, an activity antagonized by DAF‐18/PTEN. Through a cascade of phosphorylation increased PIP3 level leads to phosphorylation and cytosolic sequestration of DAF‐16/FOXO. When IIS is inhibited, DAF‐16 enters the nucleus where it alters expression of genes involved in dauer formation, longevity, and innate immunity
Paper: Mutation of daf‐2 extends lifespan via tissue‐specific effectors that suppress distinct life‐limiting pathologies. Yuan Zhao, et al. Aging Cell. 2021 Mar;20(3):e13324. PMC7963334, F1
Pathway figure: Mortality deconvolution and insulin/IGF‐1 signaling (IIS) pathway in Caenorhabditis elegans
